Hydrochloric Acid
Homo sapiens, Comparative Toxicogenomics Database, MeSH D006851

Hydrochloric Acid results in decreased expression of mRNA:
- AREG, CASP9, CXCL8, DUSP2, DUSP8, FGF2, FOSL2, GADD45A, GTPBP2, KDM5B, MCL1, PLPP3, RASSF1, RREB1, VGF (PMID 15046208)
- SP7 (PMID 17183249)

Hydrochloric Acid results in increased expression of mRNA:
- BAG3, CCNA1, CCND1, CCNE1, CCNE2, E2F5, EFNA4, EMP1, FGFR3, ID2, MCM4, PCNA, RRAD, VEGFC (PMID 15046208)
- RUNX2 (PMID 17183249)

Hydrochloric Acid results in increased expression of:
- BGLAP (PMID 17183249)

Hydrochloric Acid results in decreased expression of protein modified form:
- CASP3 (PMID 15046208)

Hydrochloric Acid affects the localization of protein:
- CDKN1B (PMID 20818264)

Hydrochloric Acid results in increased expression of protein:
- RUNX2 (PMID 17183249)

Hydrochloric Acid results in decreased expression of protein:
- SP7 (PMID 17183249)

Interactions in context:
- Hydrochloric Acid inhibits the reaction [Dinitrochlorobenzene results in increased expression of CD86 protein] (PMID 29743441)
- Hydrochloric Acid inhibits the reaction [imidazolidinyl urea results in increased expression of CD86 protein] (PMID 29743441)
- Hydrochloric Acid inhibits the reaction [Dinitrochlorobenzene results in increased expression of ICAM1 protein] (PMID 29743441)
- Hydrochloric Acid inhibits the reaction [imidazolidinyl urea results in increased expression of ICAM1 protein] (PMID 29743441)
- Hydrochloric Acid results in decreased activity of [PKD2 protein binds to PKD2 protein] (PMID 19193631)
- PTH protein results in decreased secretion of Hydrochloric Acid (PMID 20380354)

Effects on cell and tissue processes:
- Hydrochloric Acid results in increased intracellular pH reduction, in THP-1 Cells (PMID 29743441)
- [[Ethanol co-treated with Hydrochloric Acid] results in decreased hydrolysis of 2-chloroethyl ethyl sulfide] which results in increased positive regulation of NAD+ ADP-ribosyltransferase activity, in Keratinocytes, Cell Line (PMID 26383632)
- [[Ethanol co-treated with Hydrochloric Acid] results in decreased hydrolysis of 2-chloroethyl ethyl sulfide] which results in increased protein poly-ADP-ribosylation, in Keratinocytes, Cell Line (PMID 26383632)
- Hydrochloric Acid results in decreased respiratory system process, in Lung (PMID 31898605)
